Organism: Koribacter versatilis (strain Ellin345)

Member: Phosphate acyltransferase, gene plsX (Acid345_4145), UniProt Q1IJ05, EC 2.3.1.274
  a fatty acyl-[ACP] + phosphate = an acyl phosphate + holo-[ACP] [RHEA:42292]
  Location: Cytoplasm
  Evidence for the pathway: by sequence model
Member: Glycerol-3-phosphate acyltransferase, gene plsY (Acid345_2138), UniProt Q1IPR1, EC 2.3.1.275
  an acyl phosphate + sn-glycerol 3-phosphate = a 1-acyl-sn-glycero-3-phosphate + phosphate [RHEA:34075]
  Location: Cell inner membrane; Multi-pass membrane protein
  Function: Catalyzes the transfer of an acyl group from acyl-phosphate (acyl-PO(4)) to glycerol-3-phosphate (G3P) to form lysophosphatidic acid (LPA). This enzyme utilizes acyl-phosphate as fatty acyl donor, but not acyl-CoA or acyl-ACP.
  Evidence for the pathway: by sequence model

Pathway: phospholipid metabolism (lipid metabolism) in Koribacter versatilis (strain Ellin345).
